Protein: Map1b (microtubule-associated protein 1B)
Species: Rattus norvegicus
Database: PhosphoSitePlus regulatory sites
Protein type: Cytoskeletal; Motility/polarity/chemotaxis
UniProt: P15205

Modified sites with a known effect (1):
- T2412 phosphorylation: WGSNMQVtLIPTHDS | function: molecular association, regulation | protein binding: STX17 (induced) | note: starvation-induced dephosphorylation allows STX17 to dissociate from MAP1B and bind to ATG14 | PMID 29925525
